Regulon: Znr regulon
Organism: Mycobacterium avium 104
Source: RegPrecise 3
Regulator type: Transcription factor
Size: 2 genes in 1 operons
Method: comparative genomics reconstruction; positions are relative to the first gene's start codon
Biological process: Zinc homeostasis
Effector: Zinc ion, (Zn2+)
Regulator family: ArsR
Regulator locus tag: MAV_2037
Regulog: Znr - Mycobacteriaceae

Regulated operons:
- znr-zur. Site: CATGCGTCATCATGCATG at -101 (score 6.2). Genes: znr (MAV_2037): Zinc homeostasis transcriptional regulator Znr, ArsR family; zur (MAV_2036): Zinc homeostasis transcriptional regulator Zur, Fur family.
